Reaction: 3-O-{beta-D-GlcA-(1->3)-[beta-D-GalNAc-(1->4)-beta-D-GlcA-(1->3)](n)-beta-D-GalNAc-(1->4)-beta-D-GlcA-(1->3)-beta-D-Gal-(1->3)-beta-D-Gal-(1->4)-beta-D-Xyl}-L-seryl-[protein] (MNXM1088875) + UDP-N-acetyl-alpha-D-galactosamine (MNXM1100890) = 3-O-{[beta-D-GalNAc-(1->4)-beta-D-GlcA-(1->3)](n+1)-beta-D-GalNAc-(1->4)-beta-D-GlcA-(1->3)-beta-D-Gal-(1->3)-beta-D-Gal-(1->4)-beta-D-Xyl}-L-seryl-[protein] (MNXM1088888) + UDP (MNXM1102128)
Not balanced or not checked.
Compounds:
- 3-O-{beta-D-GlcA-(1->3)-[beta-D-GalNAc-(1->4)-beta-D-GlcA-(1->3)](n)-beta-D-GalNAc-(1->4)-beta-D-GlcA-(1->3)-beta-D-Gal-(1->3)-beta-D-Gal-(1->4)-beta-D-Xyl}-L-seryl-[protein] (MNXM1088875; rheaP:14060)
- UDP-N-acetyl-alpha-D-galactosamine (MNXM1100890; chebi:67138), C17H25N3O17P2, charge -2, SMILES CC(=O)N[C@H]1[C@@H](OP(=O)([O-])OP(=O)([O-])OC[C@H]2O[C@@H](N3C=CC(=O)NC3=O)[C@H](O)[C@@H]2O)O[C@H](CO)[C@H](O)[C@@H]1O
- 3-O-{[beta-D-GalNAc-(1->4)-beta-D-GlcA-(1->3)](n+1)-beta-D-GalNAc-(1->4)-beta-D-GlcA-(1->3)-beta-D-Gal-(1->3)-beta-D-Gal-(1->4)-beta-D-Xyl}-L-seryl-[protein] (MNXM1088888; rheaP:14301)
- UDP (MNXM1102128; chebi:58223), C9H11N2O12P2, charge -3, SMILES O=C1C=CN([C@@H]2O[C@H](COP(=O)([O-])OP(=O)([O-])[O-])[C@@H](O)[C@H]2O)C(=O)N1

The same reaction in each source database:
- Rhea: 3-O-{beta-D-GlcA-(1->3)-[beta-D-GalNAc-(1->4)-beta-D-GlcA-(1->3)](n)-beta-D-GalNAc-(1->4)-beta-D-GlcA-(1->3)-beta-D-Gal-(1->3)-beta-D-Gal-(1->4)-beta-D-Xyl}-L-seryl-[protein] + UDP-N-acetyl-alpha-D-galactosamine = 3-O-{[beta-D-GalNAc-(1->4)-beta-D-GlcA-(1->3)](n+1)-beta-D-GalNAc-(1->4)-beta-D-GlcA-(1->3)-beta-D-Gal-(1->3)-beta-D-Gal-(1->4)-beta-D-Xyl}-L-seryl-[protein] + UDP + H(+)

Names: glucuronosyl-N-acetylgalactosaminyl-proteoglycan 4-beta-N-acetylgalactosaminyltransferase
EC numbers: 2.4.1.175 (glucuronosyl-N-acetylgalactosaminyl-proteoglycan 4-beta-N-acetylgalactosaminyltransferase)
Source identifiers: Rhea 55000
MetaNetX MNXR170408
